Pathway figure: TRPC3 in calcium-dependent gene regulation in skeletal muscle
Paper: TRPC3 channels confer cellular memory of recent neuromuscular activity. Paul Rosenberg, et al. Proc Natl Acad Sci U S A. 2004 Jun 22;101(25):9387-9392. PMC438986, F5

Caption: Schematic model of the role of TRPC3 in calcium-dependent gene regulation in skeletal muscle. TRPC3 is expressed in greater amounts in myofibers after neuromuscular activity, a response mediated by the calcineurin–NFAT pathway. Increased expression of TRPC3 enhances calcineurin–NFAT signaling that results for subsequent periods of neuromuscular activity, thereby conferring cellular memory that stabilizes the slow oxidative phenotype.
